Possible Homo sapiens genes, matched automatically to the figure's text: LIAS, DLAT, FDX1, FES

Caption: Cuproptosis pathway. Cu2+ is transported into mitochondria facilitated by Cu ionophore (e.g., elesclomol) and then is reduced to Cu+ by FDX1. Subsequently, Cu+ binds to the lipoylated TCA proteins, thereby inducing their oligomerization and proteotoxic stress. Additionally, Cu+ induces a loss of Fe-S cluster proteins, thereby resulting in mitochondrial dysfunction. Finally, the proteotoxic stress and mitochondrial dysfunction result in cell death. FDX1: ferredoxin 1; DLAT: dihydrolipoamide S-acetyltransferase; LIAS: lipoacylation synthase
Paper: Cuproptosis as a Potential Therapeutic Target for Steatotic Liver Disease. Yujie Pan, et al. Biomolecules. 2025 Nov;15(11). PMC12649951, F1
Pathway figure: Cuproptosis pathway
